ADARB1: innate immunity interactions
Curated in InnateDB. Organism: Homo sapiens.

BMI1 physically associates with ADARB1 (physical association). coimmunoprecipitation, epithelial cell, prostate gland, PMID 24457600